MNXR202579: reaction in the MetaNetX namespace

Reaction: NADH (MNXM10) + H(+) (MNXM1) + heptan-2-one (MNXM56141) + NH4(+) (MNXM729302) = (2R)-heptan-2-amine (MNXM1379588) + NAD(+) (MNXM8) + H2O (WATER)
Mass and charge balanced.
Compounds:
- NADH (MNXM10; chebi:57945), C21H27N7O14P2, charge -2, SMILES NC(=O)C1=CN([C@@H]2O[C@H](COP(=O)([O-])OP(=O)([O-])OC[C@H]3O[C@@H](N4C=NC5=C4N=CN=C5N)[C@H](O)[C@@H]3O)[C@@H](O)[C@H]2O)C=CC1
- H(+) (MNXM1; mnx:PROTON), H, charge 1, SMILES [H+]
- heptan-2-one (MNXM56141; chebi:5672), C7H14O, charge 0, SMILES CCCCCC(C)=O
- NH4(+) (MNXM729302; chebi:28938), H4N, charge 1, SMILES [H][N+]([H])([H])[H]
- (2R)-heptan-2-amine (MNXM1379588; chebi:195503), C7H18N, charge 1, SMILES CCCCC[C@@H](C)[NH3+]
- NAD(+) (MNXM8; chebi:57540), C21H26N7O14P2, charge -1, SMILES NC(=O)C1=CC=C[N+]([C@@H]2O[C@H](COP(=O)([O-])OP(=O)([O-])OC[C@H]3O[C@@H](N4C=NC5=C4N=CN=C5N)[C@H](O)[C@@H]3O)[C@@H](O)[C@H]2O)=C1
- H2O (WATER; mnx:WATER), H2O, charge 0, SMILES [H]O[H]

The same reaction in each source database:
- Rhea 77031: (2R)-heptan-2-amine + NAD(+) + H2O = heptan-2-one + NH4(+) + NADH + H(+)
